MNXR117534: all-trans-neurosporene desaturase

Reaction: all-trans-lycopene + a reduced two electron carrier = all-trans-neurosporene + Acceptor
Not balanced or not checked.
EC numbers: 1.3.99.-

The same reaction in each source database:
- MetaCyc RXN-12412: all-trans neurosporene + an oxidized electron carrier => all-trans-lycopene + a reduced two electron carrier
- ModelSEED rxn22878 (all-trans-neurosporene desaturase; RXN-12412.c): Neurosporene + Acceptor = Lycopene + Donor-H2
